Organism: Trichophyton benhamiae CBS 112371
EC: 5.3.4.1
Specific function: Participates in the folding of proteins containing disulfide bonds, may be involved in glycosylation, prolyl hydroxylation and triglyceride transfer.
Domains: Thioredoxin (PF00085)

Pathways
Protein processing in endoplasmic reticulum (map04141)

Associated metabolites
Prolyl

Gene Ontology
Cellular component: endoplasmic reticulum lumen
Molecular function: protein disulfide isomerase activity

References
PMID 21247460

Protein: Protein disulfide-isomerase (gene (REFSEQ) HYPOTHETICAL PROTEIN, UniProt D4B2L8, HMDBP14071); also called Allergen Alt a 4 homolog